Relations of Homo sapiens PAK4 in INOH, through Pathway Commons
The pairs below are inferred automatically from reactions and complexes. Any citations are for those, not for the pair itself. Where INOH names a whole class, such as kinases, every member is listed, tested or not.

PAK4 changes the state of AKT1 [PMID 13678960, 15996891, 16303314]; AKT2 [PMID 13678960, 15996891, 16303314]; AKT3 [PMID 13678960, 15996891, 16303314].
PAK4 controls phosphorylation of AKT1 [PMID 15996891, 16303314]; AKT2 [PMID 15996891, 16303314]; AKT3 [PMID 15996891, 16303314].